SYNPO (synaptopodin)
Signalling relations curated in SPIKE. Organism: Homo sapiens.

- Interacts with: YWHAZ (Y2H) [PMID 20936779]; YWHAG (Y2H) [PMID 20936779]